Pathway: purine nucleotide biosynthesis
Organism: Vibrio vulnificus (strain YJ016)

Class: Purine metabolism

Regulator: HTH-type transcriptional repressor PurR, gene purR (VV2305), UniProt Q7MJ57
  Function: Is the main repressor of the genes involved in the de novo synthesis of purine nucleotides, regulating purB, purC, purEK, purF, purHD, purL, purMN and guaBA expression. PurR is allosterically activated to bind its cognate DNA by binding the purine corepressors, hypoxanthine or guanine, thereby effecting transcription repression.
